tiliroside
organism not stated, Comparative Toxicogenomics Database, MeSH C052083

Interactions in context:
- tiliroside inhibits the reaction [Tetrachlorodibenzodioxin results in increased activity of AHR protein] (PMID 14646185)
